MNXR121626: aliphatic glucosinolate S-oxygenase

Reaction: glucoiberverin(1-) + H(+) + O2 + NADPH = NADP(+) + glucoiberin + H2O
Mass and charge balanced.
EC numbers: 1.14.13.237 (aliphatic glucosinolate S-oxygenase)

The same reaction in each source database:
- MetaCyc RXN-2221: glucoiberverin + dioxygen + NADPH + H+ => glucoiberin + NADP+ + H2O
- ModelSEED rxn41751: NADPH + O2 + H+ + Glucoiberverin = H2O + NADP + Glucoiberin
